chloride(in) = chloride(out)
Rhea reaction RHEA:29823

Left side:
- chloride (inside): CHEBI:17996; formula Cl, charge -1; SMILES [Cl-]
Right side:
- chloride (outside): CHEBI:17996; formula Cl, charge -1; SMILES [Cl-]
Reaction SMILES (left to right): [Cl-]>>[Cl-]
Status: approved, transport across a membrane, chemically balanced.
Cross-references: Reactome R-HSA-2684901.4; Reactome R-HSA-2744228.2; Reactome R-HSA-2744242.4; Reactome R-HSA-2744349.2; Reactome R-HSA-2744361.4; Reactome R-HSA-427570.3; Reactome R-HSA-432034.4; Reactome R-HSA-432036.5; Reactome R-HSA-8941543.2; Reactome R-HSA-9659568.2; Reactome R-HSA-9712204.2; Reactome R-HSA-975340.5; Reactome R-HSA-975389.2; Reactome R-HSA-975449.3

Enzymes curated in Swiss-Prot (364 proteins, 57 organisms):
- Arabidopsis thaliana (Mouse-ear cress): VCCN2, Voltage-dependent chloride channel 2, chloroplastic (O80832; experimental; PMID:26947269); VCCN1, Voltage-dependent chloride channel 1, chloroplastic (Q9M2D2; experimental; PMID:26947269, PMID:27216227)
- Bos taurus (Bovine): SLC1A4, Neutral amino acid transporter A (A2VDL4; by similarity); SLC17A7, Vesicular glutamate transporter 1 (A4FV52; by similarity); LRRC8C, Volume-regulated anion channel subunit LRRC8C (A5PK13; by similarity); SLC17A6, Vesicular glutamate transporter 2 (A6QLI1; by similarity); BEST2, Bestrophin-2 (E1BF86; experimental; PMID:32251414, PMID:36289327); GABRA1, Gamma-aminobutyric acid receptor subunit alpha-1 (P08219; experimental; PMID:3037384); GABRB1, Gamma-aminobutyric acid receptor subunit beta-1 (P08220; experimental; PMID:3037384); GABRB2, Gamma-aminobutyric acid receptor subunit beta-2 (P0C2W5; by similarity); GABRA2, Gamma-aminobutyric acid receptor subunit alpha-2 (P10063; experimental; PMID:2842688); GABRA3, Gamma-aminobutyric acid receptor subunit alpha-3 (P10064; by similarity); GABRA4, Gamma-aminobutyric acid receptor subunit alpha-4 (P20237; experimental; PMID:2556293); GABRG2, Gamma-aminobutyric acid receptor subunit gamma-2 (P22300; by similarity); CFTR, Cystic fibrosis transmembrane conductance regulator (P35071; by similarity); CLIC5, Chloride intracellular channel protein 5 (P35526; by similarity); VDAC1, Non-selective voltage-gated ion channel VDAC1 (P45879; by similarity); GLRA1, Glycine receptor subunit alpha-1 (P57695; by similarity); VDAC2, Non-selective voltage-gated ion channel VDAC2 (P68002; by similarity); GABRA5, Gamma-aminobutyric acid receptor subunit alpha-5 (Q08E50; by similarity); GABRR2, Gamma-aminobutyric acid receptor subunit rho-2 (Q0II76; by similarity); KCNK1, Potassium channel subfamily K member 1 (Q0P5A0; by similarity); CLCC1, Chloride channel CLIC-like protein 1 (Q1LZF8; by similarity); PACC1, Proton-activated chloride channel (Q2KHV2; by similarity); TTYH1, Protein tweety homolog 1 (Q2KJ98; by similarity); UCP2, Dicarboxylate carrier UCP2 (Q3SZI5; by similarity); GPHR, Golgi pH regulator (Q5BIM9; by similarity); CLIC1, Chloride intracellular channel protein 1 (Q5E9B7; by similarity); CLDN10, Claudin-10 (Q5E9L0; by similarity); GABRP, Gamma-aminobutyric acid receptor subunit pi (Q5EA06; by similarity); GLRB, Glycine receptor subunit beta (Q9GJS9; by similarity); VDAC3, Non-selective voltage-gated ion channel VDAC3 (Q9MZ13; by similarity); CLIC4, Chloride intracellular channel protein 4 (Q9XSA7; by similarity)
- Caenorhabditis elegans: best-1, Bestrophin homolog 1 (Q17528; experimental; PMID:11904445)
- Candida albicans (Yeast): TRK1, Potassium transporter TRK1 (Q9P8G2; physiological direction left-to-right; experimental; PMID:15485849, PMID:19175416)
- Candida albicans (strain SC5314 / ATCC MYA-2876) (Yeast): TRK1, Potassium transporter TRK1 (A0A1D8PTL7; physiological direction left-to-right; experimental; PMID:15485849, PMID:19175416)
- Canis lupus familiaris (Dog) (Canis familiaris): CLDN4, Claudin-4 (A0A8C0N7E5; by similarity); CFTR, Cystic fibrosis transmembrane conductance regulator (Q5U820; by similarity); CLCN1, Chloride channel protein 1 (Q9MZT1; experimental; PMID:10452529); UCP2, Dicarboxylate carrier UCP2 (Q9N2J1; by similarity)
- Cavia porcellus (Guinea pig): CFTR, Cystic fibrosis transmembrane conductance regulator (Q00552; by similarity); KCNK1, Potassium channel subfamily K member 1 (Q8R454; by similarity); CLCN2, Chloride channel protein 2 (Q9WU45; experimental; PMID:19153159)
- Danio rerio (Zebrafish) (Brachydanio rerio): glra2, Glycine receptor subunit alpha-2 (F1R8P4; by similarity); glra1, Glycine receptor subunit alphaZ1 (O93430; experimental; PMID:10188956, PMID:26344198); slc17a8, Vesicular glutamate transporter 3 (Q1L8X9; by similarity); cftr, Cystic fibrosis transmembrane conductance regulator (Q1LX78; by similarity); ttyh3b, Protein tweety homolog 3 (Q32LT7; by similarity); slc5a8, Sodium-coupled monocarboxylate transporter 1 (Q3ZMH1; by similarity); slc17a6a, Vesicular glutamate transporter 2.2 (Q5W8I7; by similarity); slc17a6b, Vesicular glutamate transporter 2.1 (Q5W8I8; by similarity); pacc1, Proton-activated chloride channel (Q7SY31; experimental; PMID:31023925); ucp2, Dicarboxylate carrier UCP2 (Q9W720; by similarity)
- Drosophila melanogaster (Fruit fly): pHCl-2, pH-sensitive chloride channel 2 (Q9V9Y4; physiological direction left-to-right; experimental; PMID:27358471, PMID:32269334); Motor, Protein movement modulator (Q9W5A5; by similarity)
- Homo sapiens (Human): GABRR3, Gamma-aminobutyric acid receptor subunit rho-3 (A8MPY1; by similarity); GPHRA, Golgi pH regulator A (B7ZAQ6; experimental; PMID:18794847); KCNK1, Potassium channel subfamily K member 1 (O00180; by similarity); CLIC1, Chloride intracellular channel protein 1 (O00299; experimental; PMID:11195932, PMID:11551966, PMID:11978800, PMID:14613939, PMID:16339885, PMID:9139710); GABRP, Gamma-aminobutyric acid receptor subunit pi (O00591; experimental; PMID:10462548); CLDN4, Claudin-4 (O14493; by similarity); GABRD, Gamma-aminobutyric acid receptor subunit delta (O14764; experimental; PMID:35355020); CLIC2, Chloride intracellular channel protein 2 (O15247; experimental; PMID:17945253); SLC26A4, Pendrin (O43511; physiological direction right-to-left; experimental; PMID:10192399, PMID:24051746); GLRA3, Glycine receptor subunit alpha-3 (O75311; experimental; PMID:26416729, PMID:9677400); BEST1, Bestrophin-1 (O76090; experimental; PMID:11904445, PMID:12907679, PMID:18179881, PMID:18400985, PMID:19853238, PMID:21330666, PMID:26200502, PMID:26720466, PMID:35789156); KCNK2, Potassium channel subfamily K member 2 (O95069; by similarity); SLC25A14, Brain mitochondrial carrier protein 1 (O95258; experimental; PMID:22524567, PMID:26182433); CLIC3, Chloride intracellular channel protein 3 (O95833; curator inference; PMID:32066374); SLC25A27, Mitochondrial uncoupling protein 4 (O95847; experimental; PMID:22524567, PMID:26182433); GPHRB, Golgi pH regulator B (P0CG08; experimental; PMID:18794847); CFTR, Cystic fibrosis transmembrane conductance regulator (P13569; experimental; PMID:10792060, PMID:11524016, PMID:11707463, PMID:12519745, PMID:12529365, PMID:12588899, PMID:12727866, PMID:15010471, PMID:17036051, PMID:1712898, PMID:17182731, PMID:19398555, PMID:19621064, PMID:22178883, PMID:25330774, PMID:26846474, PMID:28087700, PMID:8910473, PMID:9804160); GABRA1, Gamma-aminobutyric acid receptor subunit alpha-1 (P14867; experimental; PMID:23909897, PMID:29950725, PMID:30602789); GABRB1, Gamma-aminobutyric acid receptor subunit beta-1 (P18505; experimental; PMID:10449790, PMID:16412217); GABRG2, Gamma-aminobutyric acid receptor subunit gamma-2 (P18507; experimental; PMID:14993607, PMID:16412217, PMID:2538761, PMID:27864268, PMID:29950725, PMID:30602789); VDAC1, Non-selective voltage-gated ion channel VDAC1 (P21796; experimental; PMID:18755977, PMID:8420959, PMID:11845315); GLRA1, Glycine receptor subunit alpha-1 (P23415; experimental; PMID:23994010, PMID:25730860, PMID:37821459); GLRA2, Glycine receptor subunit alpha-2 (P23416; experimental; PMID:15302677, PMID:16144831, PMID:2155780, PMID:23895467, PMID:25445488); GABRR1, Gamma-aminobutyric acid receptor subunit rho-1 (P24046; experimental; PMID:37659407); GABRB3, Gamma-aminobutyric acid receptor subunit beta-3 (P28472; experimental; PMID:14993607, PMID:22303015, PMID:26950270, PMID:30602789); GABRR2, Gamma-aminobutyric acid receptor subunit rho-2 (P28476; by similarity); GABRA5, Gamma-aminobutyric acid receptor subunit alpha-5 (P31644; experimental; PMID:14993607, PMID:29961870, PMID:30140029, PMID:31056671); GABRA3, Gamma-aminobutyric acid receptor subunit alpha-3 (P34903; experimental; PMID:16412217); CLCN1, Chloride channel protein 1 (P35523; experimental; PMID:22641783, PMID:31022181, PMID:8112288, PMID:8130334, PMID:9122265, PMID:9565403); SLC1A4, Neutral amino acid transporter A (P43007; experimental; PMID:8910405); VDAC2, Non-selective voltage-gated ion channel VDAC2 (P45880; experimental; PMID:8420959); GABRA2, Gamma-aminobutyric acid receptor subunit alpha-2 (P47869; experimental; PMID:10449790); GABRB2, Gamma-aminobutyric acid receptor subunit beta-2 (P47870; by similarity); GLRB, Glycine receptor subunit beta (P48167; experimental; PMID:15302677, PMID:22715885, PMID:34473954, PMID:37821459); GABRA4, Gamma-aminobutyric acid receptor subunit alpha-4 (P48169; experimental; PMID:35355020); CLCN2, Chloride channel protein 2 (P51788; experimental; PMID:19191339, PMID:29403011, PMID:29403012, PMID:36964785, PMID:38345841); CLCNKA, Chloride channel protein ClC-Ka (P51800; experimental; PMID:11734858, PMID:12111250); CLCNKB, Chloride channel protein ClC-Kb (P51801; experimental; PMID:11734858, PMID:12111250); UCP2, Dicarboxylate carrier SLC25A8 (P55851; experimental; PMID:22524567, PMID:26182433); CLDN8, Claudin-8 (P56748; by similarity); CLDN17, Claudin-17 (P56750; experimental; PMID:22402829, PMID:26194246); GABRE, Gamma-aminobutyric acid receptor subunit epsilon (P78334; experimental; PMID:16412217, PMID:9882711); CLDN10, Claudin-10 (P78369; experimental; PMID:36008380); OCA2, P protein (Q04671; curator inference; PMID:25513726); AQP6, Aquaporin-6 (Q13520; by similarity); GABRA6, Gamma-aminobutyric acid receptor subunit alpha-6 (Q16445; by similarity); ANO1, Anoctamin-1 (Q5XXA6; experimental; PMID:20056604, PMID:22178883, PMID:22946059, PMID:32487539, PMID:37253099); LRRC8E, Volume-regulated anion channel subunit LRRC8E (Q6NSJ5; curator inference; PMID:24790029); LRRC8B, Volume-regulated anion channel subunit LRRC8B (Q6P9F7; curator inference; PMID:24790029); LRRC8D, Volume-regulated anion channel subunit LRRC8D (Q7L1W4; curator inference; PMID:24790029); SLC26A9, Solute carrier family 26 member 9 (Q7LBE3; experimental; PMID:17673510, PMID:26801567, PMID:32818062); TMC4, Voltage-gated chloride channel TMC4 (Q7Z404; experimental; PMID:34429071, PMID:34468713); CALHM3, Calcium homeostasis modulator protein 3 (Q86XJ0; by similarity); CALHM1, Calcium homeostasis modulator protein 1 (Q8IU99; experimental; PMID:22711817); LRRC8A, Volume-regulated anion channel subunit LRRC8A (Q8IWT6; experimental; PMID:24725410, PMID:24790029); GABRG1, Gamma-aminobutyric acid receptor subunit gamma-1 (Q8N1C3; experimental; PMID:10449790); BEST3, Bestrophin-3 (Q8N1M1; experimental; PMID:12907679); SLC5A8, Sodium-coupled monocarboxylate transporter 1 (Q8N695; experimental; PMID:19864324); SLC17A8, Vesicular glutamate transporter 3 (Q8NDX2; by similarity); BEST4, Bestrophin-4 (Q8NFU0; experimental; PMID:12907679, PMID:18400985); BEST2, Bestrophin-2a (Q8NFU1; experimental; PMID:11904445, PMID:18400985, PMID:32251414, PMID:35789156, PMID:36289327); MFSD8, Major facilitator superfamily domain-containing protein 8 (Q8NHS3; physiological direction right-to-left; experimental; PMID:34910516); LRRC8C, Volume-regulated anion channel subunit LRRC8C (Q8TDW0; experimental; PMID:36897307, PMID:24790029); SLC26A7, Anion exchange transporter (Q8TE54; experimental; PMID:11834742); P2RX5, P2X purinoceptor 5 (Q93086; experimental; PMID:12761352); CLIC6, Chloride intracellular channel protein 6 (Q96NY7; experimental; PMID:37838179); PANX2, Pannexin-2 (Q96RD6; experimental; PMID:36973289); PANX1, Pannexin-1 (Q96RD7; experimental; PMID:32494015, PMID:33947837); CLCC1, Chloride channel CLIC-like protein 1 (Q96S66; experimental; PMID:30157172, PMID:37142673); GABRG3, Gamma-aminobutyric acid receptor subunit gamma-3 (Q99928; by similarity); TTYH2, Protein tweety homolog 2 (Q9BSA4; experimental; PMID:15010458); TTYH3, Protein tweety homolog 3 (Q9C0H2; experimental; PMID:15010458); TTYH1, Protein tweety homolog 1 (Q9H313; experimental; PMID:15010458); PACC1, Proton-activated chloride channel (Q9H813; experimental; PMID:31023925, PMID:31318332); ANO2, Anoctamin-2 (Q9NQ90; experimental; PMID:19474308); CLIC5, Chloride intracellular channel protein 5 (Q9NZA1; experimental; PMID:15184393, PMID:18028448); SLC17A7, Vesicular glutamate transporter 1 (Q9P2U7; by similarity); SLC17A6, Vesicular glutamate transporter 2 (Q9P2U8; by similarity); GABRQ, Gamma-aminobutyric acid receptor subunit theta (Q9UN88; experimental; PMID:10449790, PMID:16412217); VDAC3, Non-selective voltage-gated ion channel VDAC3 (Q9Y277; experimental; PMID:31935282); CLIC4, Chloride intracellular channel protein 4 (Q9Y696; experimental; PMID:16176272)
- Mus musculus (Mouse): Calhm1, Calcium homeostasis modulator protein 1 (D3Z291; experimental; PMID:29681531); Calhm3, Calcium homeostasis modulator protein 3 (J3QMI4; experimental; PMID:29681531); Kcnk1, Potassium channel subfamily K member 1 (O08581; experimental; PMID:24496152); Cldn4, Claudin-4 (O35054; curator inference; PMID:20921420); Slc1a4, Neutral amino acid transporter A (O35874; by similarity); Best1, Bestrophin-1 (O88870; by similarity); Gabra6, Gamma-aminobutyric acid receptor subunit alpha-6 (P16305; by similarity); Gabrg2, Gamma-aminobutyric acid receptor subunit gamma-2 (P22723; experimental; PMID:18281286, PMID:27129275); Gabrd, Gamma-aminobutyric acid receptor subunit delta (P22933; by similarity); Gabra2, Gamma-aminobutyric acid receptor subunit alpha-2 (P26048; by similarity); Gabra3, Gamma-aminobutyric acid receptor subunit alpha-3 (P26049; by similarity); Cftr, Cystic fibrosis transmembrane conductance regulator (P26361; by similarity); Gabrg3, Gamma-aminobutyric acid receptor subunit gamma-3 (P27681; by similarity); Glrb, Glycine receptor subunit beta (P48168; by similarity); Gabrb1, Gamma-aminobutyric acid receptor subunit beta-1 (P50571; by similarity); Gabrr1, Gamma-aminobutyric acid receptor subunit rho-1 (P56475; by similarity); Gabrr2, Gamma-aminobutyric acid receptor subunit rho-2 (P56476; by similarity); Gabra1, Gamma-aminobutyric acid receptor subunit alpha-1 (P62812; by similarity); Gabrb3, Gamma-aminobutyric acid receptor subunit beta-3 (P63080; experimental; PMID:9108119); Gabrb2, Gamma-aminobutyric acid receptor subunit beta-2 (P63137; by similarity); Ucp2, Dicarboxylate carrier UCP2 (P70406; by similarity); Kcnk2, Potassium channel subfamily K member 2 (P97438; experimental; PMID:24496152); Ttyh2, Protein tweety homolog 2 (Q3TH73; experimental; PMID:31138989); Slc17a7, Vesicular glutamate transporter 1 (Q3TXX4; experimental; PMID:25433636, PMID:29273736); Lrrc8b, Volume-regulated anion channel subunit LRRC8B (Q5DU41; experimental; PMID:36522427); Vdac2, Non-selective voltage-gated ion channel VDAC2 (Q60930; experimental; PMID:10430654); Vdac3, Non-selective voltage-gated ion channel VDAC3 (Q60931; by similarity); Vdac1, Non-selective voltage-gated ion channel VDAC1 (Q60932; by similarity); Glra4, Glycine receptor subunit alpha-4 (Q61603; experimental; PMID:10762330); Oca2, P protein (Q62052; by similarity); Glra1, Glycine receptor subunit alpha-1 (Q64018; experimental; PMID:16672662, PMID:17114051, PMID:24801766); Clcn1, Chloride channel protein 1 (Q64347; by similarity); Lrrc8e, Volume-regulated anion channel subunit LRRC8E (Q66JT1; experimental; PMID:36522427); Best3, Bestrophin-3 (Q6H1V1; experimental; PMID:18414923); Panx2, Pannexin-2 (Q6IMP4; by similarity); Ttyh3, Protein tweety homolog 3 (Q6P5F7; experimental; PMID:31138989); Glra2, Glycine receptor subunit alpha-2 (Q7TNC8; by similarity); Tmc4, Voltage-gated chloride channel TMC4 (Q7TQ65; experimental; PMID:34429071); Lrrc8a, Volume-regulated anion channel subunit LRRC8A (Q80WG5; experimental; PMID:36522427, PMID:36928458); Slc17a8, Vesicular glutamate transporter 3 (Q8BFU8; by similarity); Best2, Bestrophin-2 (Q8BGM5; experimental; PMID:18400985); Lrrc8d, Volume-regulated anion channel subunit LRRC8D (Q8BGR2; experimental; PMID:36522427); Mfsd8, Major facilitator superfamily domain-containing protein 8 (Q8BH31; physiological direction right-to-left; experimental; PMID:34910516); Clic6, Chloride intracellular channel protein 6 (Q8BHB9; by similarity); Gabra5, Gamma-aminobutyric acid receptor subunit alpha-5 (Q8BHJ7; by similarity); Ano1, Anoctamin-1 (Q8BHY3; experimental; PMID:25779870, PMID:28561733, PMID:28963502, PMID:29236684, PMID:29236691, PMID:35135993); Slc17a6, Vesicular glutamate transporter 2 (Q8BLE7; by similarity); Gphr, Golgi pH regulator (Q8BS95; by similarity); Slc26a9, Solute carrier family 26 member 9 (Q8BU91; experimental; PMID:31339488); Cldn17, Claudin-17 (Q8BXA6; by similarity); Clic5, Chloride intracellular channel protein 5 (Q8BXK9; by similarity); Slc5a8, Sodium-coupled monocarboxylate transporter 1 (Q8BYF6; by similarity); Aqp6, Aquaporin-6 (Q8C4A0; by similarity); Ano2, Anoctamin-2 (Q8CFW1; experimental; PMID:19474308, PMID:19475416); Gabrp, Gamma-aminobutyric acid receptor subunit pi (Q8QZW7; by similarity); Slc26a7, Anion exchange transporter (Q8R2Z3; experimental; PMID:15591059, PMID:24810589); Lrrc8c, Volume-regulated anion channel subunit LRRC8C (Q8R502; experimental; PMID:36522427, PMID:36928458); P2rx5, P2X purinoceptor 5 (Q91VE2; experimental; PMID:36940138); Glra3, Glycine receptor subunit alpha-3 (Q91XP5; experimental; PMID:15131310, PMID:20978350); Clcc1, Chloride channel CLIC-like protein 1 (Q99LI2; experimental; PMID:37142673); Ttyh1, Protein tweety homolog 1 (Q9D3A9; experimental; PMID:31138989); Slc25a27, Mitochondrial uncoupling protein 4 (Q9D6D0; by similarity); Gabra4, Gamma-aminobutyric acid receptor subunit alpha-4 (Q9D6F4; experimental; PMID:17005728); Pacc1, Proton-activated chloride channel (Q9D771; experimental; PMID:31023925); Clic3, Chloride intracellular channel protein 3 (Q9D7P7; by similarity); Panx1, Pannexin-1 (Q9JIP4; experimental; PMID:22311122); Gabrq, Gamma-aminobutyric acid receptor subunit theta (Q9JLF1; by similarity); Clic4, Chloride intracellular channel protein 4 (Q9QYB1; by similarity); Clcn2, Chloride channel protein 2 (Q9R0A1; experimental; PMID:18801913, PMID:20357128, PMID:26666914); Gabrg1, Gamma-aminobutyric acid receptor subunit gamma-1 (Q9R0Y8; by similarity); Slc26a4, Pendrin (Q9R155; physiological direction right-to-left; by similarity); Clcnkb, Chloride channel protein ClC-Kb (Q9WUB6; experimental; PMID:27335120); Clcnka, Chloride channel protein ClC-Ka (Q9WUB7; experimental; PMID:23791703, PMID:9916798); Cldn10, Claudin-10 (Q9Z0S6; experimental; PMID:16804102, PMID:19383724); Clic1, Chloride intracellular channel protein 1 (Q9Z1Q5; by similarity); Cldn8, Claudin-8 (Q9Z260; curator inference; PMID:20921420); Slc25a14, Brain mitochondrial carrier protein 1 (Q9Z2B2; by similarity)
- Rattus norvegicus (Rat): Gabrp, Gamma-aminobutyric acid receptor subunit pi (O09028; experimental; PMID:17003036); Glra1, Glycine receptor subunit alpha-1 (P07727; experimental; PMID:11981023, PMID:1716350, PMID:2483325, PMID:3037383); Ttyh1, Protein tweety homolog 1 (P0C5X8; by similarity); Gabrb1, Gamma-aminobutyric acid receptor subunit beta-1 (P15431; experimental; PMID:1977069); Gabrd, Gamma-aminobutyric acid receptor subunit delta (P18506; by similarity); Gabrg2, Gamma-aminobutyric acid receptor subunit gamma-2 (P18508; experimental; PMID:2561970); Gabra5, Gamma-aminobutyric acid receptor subunit alpha-5 (P19969; experimental; PMID:10462548, PMID:1660002, PMID:2153588); Gabra3, Gamma-aminobutyric acid receptor subunit alpha-3 (P20236; by similarity); Glrb, Glycine receptor subunit beta (P20781; experimental; PMID:15574743); Glra2, Glycine receptor subunit alpha-2 (P22771; experimental; PMID:2176511); Gabrg1, Gamma-aminobutyric acid receptor subunit gamma-1 (P23574; experimental; PMID:2170110); Gabra2, Gamma-aminobutyric acid receptor subunit alpha-2 (P23576; by similarity); Glra3, Glycine receptor subunit alpha-3 (P24524; experimental; PMID:15131310, PMID:23613537, PMID:23834509, PMID:23895467, PMID:25445488); Gabrg3, Gamma-aminobutyric acid receptor subunit gamma-3 (P28473; experimental; PMID:10462548, PMID:1311098, PMID:1660002); Gabra6, Gamma-aminobutyric acid receptor subunit alpha-6 (P30191; by similarity); Cftr, Cystic fibrosis transmembrane conductance regulator (P34158; by similarity); Clcn1, Chloride channel protein 1 (P35524; experimental; PMID:1659664, PMID:9565403); Clcn2, Chloride channel protein 2 (P35525; experimental; PMID:1311421, PMID:22405205, PMID:8816717); Gabrr2, Gamma-aminobutyric acid receptor subunit rho-2 (P47742; experimental; PMID:8524843); Gabrr1, Gamma-aminobutyric acid receptor subunit rho-1 (P50572; experimental; PMID:8524843, PMID:8905713); Gabrr3, Gamma-aminobutyric acid receptor subunit rho-3 (P50573; experimental; PMID:11861315); P2rx5, P2X purinoceptor 5 (P51578; by similarity); Clcnkb, Chloride channel protein ClC-Kb (P51802; by similarity); Ucp2, Dicarboxylate carrier UCP2 (P56500; by similarity); Panx1, Pannexin-1 (P60570; by similarity); Gabra1, Gamma-aminobutyric acid receptor subunit alpha-1 (P62813; experimental; PMID:18281286, PMID:1977069, PMID:9882711); Gabrb3, Gamma-aminobutyric acid receptor subunit beta-3 (P63079; experimental; PMID:10462548, PMID:2540033, PMID:9882711); Gabrb2, Gamma-aminobutyric acid receptor subunit beta-2 (P63138; experimental; PMID:1660002); Vdac2, Non-selective voltage-gated ion channel VDAC2 (P81155; by similarity); Clcnka, Chloride channel protein ClC-Ka (Q06393; curator inference; PMID:7680033); Lrrc8e, Volume-regulated anion channel subunit LRRC8E (Q3KRC6; by similarity); Tmc4, Voltage-gated chloride channel TMC4 (Q496Z4; by similarity); Lrrc8c, Volume-regulated anion channel subunit LRRC8C (Q498T9; by similarity); Lrrc8a, Volume-regulated anion channel subunit LRRC8A (Q4V8I7; by similarity); Clic2, Chloride intracellular channel protein 2 (Q5M883; by similarity); Lrrc8d, Volume-regulated anion channel subunit LRRC8D (Q5U308; by similarity); Slc17a7, Vesicular glutamate transporter 1 (Q62634; experimental; PMID:19169251, PMID:10938000); Pacc1, Proton-activated chloride channel (Q66H28; by similarity); Clic1, Chloride intracellular channel protein 1 (Q6MG61; by similarity); Slc17a8, Vesicular glutamate transporter 3 (Q7TSF2; experimental; PMID:27133463); Clic6, Chloride intracellular channel protein 6 (Q811Q2; by similarity); Kcnk2, Potassium channel subfamily K member 2 (Q920B6; experimental; PMID:23021213); Clic5, Chloride intracellular channel protein 5 (Q9EPT8; by similarity); Gabre, Gamma-aminobutyric acid receptor subunit epsilon (Q9ES14; by similarity); Slc17a6, Vesicular glutamate transporter 2 (Q9JI12; experimental; PMID:27133463); Slc26a4, Pendrin (Q9R154; physiological direction right-to-left; experimental; PMID:12107249); Vdac3, Non-selective voltage-gated ion channel VDAC3 (Q9R1Z0; by similarity); Aqp6, Aquaporin-6 (Q9WTY0; curator inference; PMID:10647010, PMID:12034750); Clcc1, Chloride channel CLIC-like protein 1 (Q9WU61; experimental; PMID:11279057); Clic4, Chloride intracellular channel protein 4 (Q9Z0W7; experimental; PMID:17453412, PMID:9295337); Vdac1, Non-selective voltage-gated ion channel VDAC1 (Q9Z2L0; experimental; PMID:11485562); Kcnk1, Potassium channel subfamily K member 1 (Q9Z2T2; by similarity)
- Saccharomyces cerevisiae (strain ATCC 204508 / S288c) (Baker's yeast): YCR023C, Major facilitator superfamily domain-containing protein YCR023C (P25351; experimental; PMID:34910516)
- Anopheles gambiae (African malaria mosquito): pHCl-2, pH-sensitive chloride channel 2 (A0A1S4H2E2; physiological direction left-to-right; by similarity)
- Aotus nancymaae (Ma's night monkey): CFTR, Cystic fibrosis transmembrane conductance regulator (Q07DV2; by similarity)
- Atelerix albiventris (Middle-African hedgehog) (Four-toed hedgehog): CFTR, Cystic fibrosis transmembrane conductance regulator (Q00PJ2; by similarity)
- Ateles geoffroyi (Black-handed spider monkey) (Geoffroy's spider monkey): CFTR, Cystic fibrosis transmembrane conductance regulator (Q09YK5; by similarity)
- Callithrix jacchus (White-tufted-ear marmoset) (Simia Jacchus): CFTR, Cystic fibrosis transmembrane conductance regulator (Q2QLF9; by similarity)
- Carollia perspicillata (Seba's short-tailed bat): CFTR, Cystic fibrosis transmembrane conductance regulator (Q2QLC5; by similarity)
- Chlorocebus aethiops (Green monkey) (Cercopithecus aethiops): CFTR, Cystic fibrosis transmembrane conductance regulator (Q2IBA1; by similarity)
- Colobus guereza (Mantled guereza) (Eastern black-and-white colobus monkey): CFTR, Cystic fibrosis transmembrane conductance regulator (Q07DY5; by similarity)
- Cricetulus griseus (Chinese hamster) (Cricetulus barabensis griseus): GPHR, Golgi pH regulator (B2ZXD5; by similarity)
- Cyprinus carpio (Common carp): ucp2, Dicarboxylate carrier UCP2 (Q9W725; by similarity)
- Dasypus novemcinctus (Nine-banded armadillo): CFTR, Cystic fibrosis transmembrane conductance regulator (Q07E42; by similarity)
- Didelphis virginiana (North American opossum) (Didelphis marsupialis virginiana): CFTR, Cystic fibrosis transmembrane conductance regulator (Q2QL74; by similarity)
- Equus caballus (Horse): CFTR, Cystic fibrosis transmembrane conductance regulator (Q2QLA3; by similarity)
- Gallus gallus (Chicken): GABRB3, Gamma-aminobutyric acid receptor subunit beta-3 (P19019; by similarity); GABRA1, Gamma-aminobutyric acid receptor subunit alpha-1 (P19150; by similarity); GABRG2, Gamma-aminobutyric acid receptor subunit gamma-2 (P21548; by similarity); GPR89, Golgi pH regulator (Q5F448; by similarity); GABRA6, Gamma-aminobutyric acid receptor subunit alpha-6 (Q90845; by similarity)
- Gorilla gorilla gorilla (Western lowland gorilla): CFTR, Cystic fibrosis transmembrane conductance regulator (Q2IBF6; by similarity)
- Loxodonta africana (African elephant): CFTR, Cystic fibrosis transmembrane conductance regulator (Q108U0; by similarity)
- Macaca fascicularis (Crab-eating macaque) (Cynomolgus monkey): GABRA1, Gamma-aminobutyric acid receptor subunit alpha-1 (Q4R534; by similarity); BEST1, Bestrophin-1 (Q6UY87; by similarity); CFTR, Cystic fibrosis transmembrane conductance regulator (Q7JII8; by similarity); TTYH1, Protein tweety homolog 1 (Q9MZZ8; by similarity)
- Macaca fuscata fuscata (Japanese macaque): CFTR, Cystic fibrosis transmembrane conductance regulator (Q7JII7; by similarity)
- Macaca mulatta (Rhesus macaque): GABRB2, Gamma-aminobutyric acid receptor subunit beta-2 (D1LYT2; by similarity); CFTR, Cystic fibrosis transmembrane conductance regulator (Q00553; by similarity)
- Macaca nemestrina (Pig-tailed macaque): CFTR, Cystic fibrosis transmembrane conductance regulator (Q9TUQ2; by similarity)
- Meleagris gallopavo (Wild turkey): VDAC2, Non-selective voltage-gated ion channel VDAC2 (P82013; by similarity)
- Mesocricetus auratus (Golden hamster): VDAC2, Non-selective voltage-gated ion channel VDAC2 (P86223; by similarity)
- Microcebus murinus (Gray mouse lemur) (Lemur murinus): CFTR, Cystic fibrosis transmembrane conductance regulator (Q2QL83; by similarity)
- Muntiacus muntjak (Barking deer) (Indian muntjac): CFTR, Cystic fibrosis transmembrane conductance regulator (Q09YJ4; by similarity)
- Muntiacus reevesi (Reeves' muntjac) (Cervus reevesi): CFTR, Cystic fibrosis transmembrane conductance regulator (Q07DW5; by similarity)
- Mustela putorius furo (European domestic ferret) (Mustela furo): CFTR, Cystic fibrosis transmembrane conductance regulator (Q07E16; by similarity)
- Nomascus leucogenys (Northern white-cheeked gibbon) (Hylobates leucogenys): CFTR, Cystic fibrosis transmembrane conductance regulator (Q07DX5; by similarity)
- Ornithorhynchus anatinus (Duckbill platypus): CFTR, Cystic fibrosis transmembrane conductance regulator (Q07DZ6; by similarity)
- Oryctolagus cuniculus (Rabbit): CLCN2, Chloride channel protein 2 (P51789; by similarity); CLCNKA, Chloride channel protein ClC-Ka (P51803; by similarity); CLCNKB, Chloride channel protein ClC-Kb (P51804; by similarity); VDAC2, Non-selective voltage-gated ion channel VDAC2 (P68003; by similarity); CFTR, Cystic fibrosis transmembrane conductance regulator (Q00554; by similarity); KCNK1, Potassium channel subfamily K member 1 (Q5UE96; by similarity); SLC26A7, Anion exchange transporter (Q8HY59; by similarity); CLIC1, Chloride intracellular channel protein 1 (Q95MF9; by similarity); CLIC6, Chloride intracellular channel protein 6 (Q9N2G5; curator inference; PMID:10753923); VDAC3, Non-selective voltage-gated ion channel VDAC3 (Q9TT13; by similarity); VDAC1, Non-selective voltage-gated ion channel VDAC1 (Q9TT15; by similarity)
- Oryzias latipes (Japanese rice fish) (Japanese killifish): CALHM1, Calcium homeostasis modulator 1 (H2MCM1; by similarity)
- Otolemur garnettii (Small-eared galago) (Garnett's greater bushbaby): CFTR, Cystic fibrosis transmembrane conductance regulator (Q2QLH0; by similarity)
- Ovis aries (Sheep): VDAC1, Non-selective voltage-gated ion channel VDAC1 (A0A6P7EFR0; by similarity); CFTR, Cystic fibrosis transmembrane conductance regulator (Q00555; by similarity)
- Pan troglodytes (Chimpanzee): CFTR, Cystic fibrosis transmembrane conductance regulator (Q2QLE5; by similarity)
- Papio anubis (Olive baboon): CFTR, Cystic fibrosis transmembrane conductance regulator (Q9TSP5; by similarity)
- Plecturocebus moloch (Dusky titi monkey) (Callicebus moloch): CFTR, Cystic fibrosis transmembrane conductance regulator (Q2QLB4; by similarity)
- Pongo abelii (Sumatran orangutan) (Pongo pygmaeus abelii): CFTR, Cystic fibrosis transmembrane conductance regulator (Q2IBE4; by similarity); UCP2, Dicarboxylate carrier UCP2 (Q5R5A8; by similarity); GABRA1, Gamma-aminobutyric acid receptor subunit alpha-1 (Q5R6B2; by similarity); VDAC3, Non-selective voltage-gated ion channel VDAC3 (Q5R7V4; by similarity); CLDN10, Claudin-10 (Q5R8E5; by similarity); CLIC4, Chloride intracellular channel protein 4 (Q5R957; by similarity); SLC26A7, Anion exchange transporter (Q5RAL2; by similarity); GABRA2, Gamma-aminobutyric acid receptor subunit alpha-2 (Q5RCC5; by similarity); KCNK1, Potassium channel subfamily K member 1 (Q5RD07; by similarity); PACC1, Proton-activated chloride channel (Q5RDP8; by similarity); GABRG2, Gamma-aminobutyric acid receptor subunit gamma-2 (Q5REA1; by similarity); PANX1, Pannexin-1 (Q5REE3; by similarity)
- Rhinolophus ferrumequinum (Greater horseshoe bat): CFTR, Cystic fibrosis transmembrane conductance regulator (Q2IBB3; by similarity)
- Saimiri boliviensis boliviensis (Bolivian squirrel monkey): CFTR, Cystic fibrosis transmembrane conductance regulator (Q09YH0; by similarity)
- Salmo salar (Atlantic salmon): gpr89, Golgi pH regulator (B5X1G3; by similarity)
- Squalus acanthias (Spiny dogfish): CFTR, Cystic fibrosis transmembrane conductance regulator (P26362; by similarity)
- Sus scrofa (Pig): CLDN17, Claudin-17 (C3VMW3; by similarity); UCP2, Dicarboxylate carrier UCP2 (O97562; by similarity); CLIC1, Chloride intracellular channel protein 1 (Q29238; by similarity); VDAC3, Non-selective voltage-gated ion channel VDAC3 (Q29380; by similarity); CFTR, Cystic fibrosis transmembrane conductance regulator (Q6PQZ2; by similarity); OCA2, P protein (Q8MIQ9; by similarity); BEST1, Bestrophin-1 (Q8WMR7; by similarity); VDAC2, Non-selective voltage-gated ion channel VDAC2 (Q9MZ15; by similarity); VDAC1, Non-selective voltage-gated ion channel VDAC1 (Q9MZ16; by similarity)
- Trichosurus vulpecula (Brush-tailed possum): CFTR, Cystic fibrosis transmembrane conductance regulator (Q5D1Z7; by similarity)
- Xenopus laevis (African clawed frog): cftr, Cystic fibrosis transmembrane conductance regulator (P26363; by similarity); vdac2, Non-selective voltage-gated ion channel VDAC2 (P81004; by similarity); pacc1, Proton-activated chloride channel (Q0IHD6; by similarity); ttyh1-a, Protein tweety homolog 1-A (Q6AX57; by similarity); gphr-L, Golgi pH regulator (Q6DDW6; by similarity); ttyh1-b, Protein tweety homolog 1-B (Q6GM04; by similarity); ttyh3, Protein tweety homolog 3 (Q6GPA5; by similarity); slc17a7, Vesicular glutamate transporter 1 (Q6INC8; by similarity); lrrc8e, Volume-regulated anion channel subunit LRRC8E (Q6NU09; by similarity); slc5a8, Sodium-coupled monocarboxylate transporter 1 (Q7SYH5; by similarity); ttyh2, Protein tweety homolog 2 (Q7ZWN9; by similarity)
- Xenopus tropicalis (Western clawed frog) (Silurana tropicalis): slc26a9, Solute carrier family 26 member 9 (A4IIF2; by similarity); slc17a7, Vesicular glutamate transporter 1 (Q05B21; by similarity); ttyh1, Protein tweety homolog 1 (Q0V9V9; by similarity); pacc1, Proton-activated chloride channel (Q0V9Z3; by similarity); slc5a8, Sodium-coupled monocarboxylate transporter 1 (Q5BL81; by similarity); lrrc8e, Volume-regulated anion channel subunit LRRC8E (Q68F79; by similarity); ttyh2, Protein tweety homolog 2 (Q6P1U2; by similarity)

Literature: PMID:27133463, PMID:8910405, PMID:15591059, PMID:32269334, PMID:24725410, PMID:11834742, PMID:34910516
